MNXR203074: reaction in the MetaNetX namespace

Reaction: diphosphate (MNXM11) + variecoladiene (MNXM1411086) = (2E,6E,10E,14E)-geranylfarnesyl diphosphate (MNXM732668)
Mass and charge balanced.
Compounds:
- diphosphate (MNXM11; chebi:33019), HO7P2, charge -3, SMILES [H]OP(=O)([O-])OP(=O)([O-])[O-]
- variecoladiene (MNXM1411086; chebi:230481), C25H40, charge 0, SMILES C=C(C)[C@H]1CC[C@@]2(C)CC[C@]3(C)C[C@H]4[C@@H](C)CC[C@H]4/C(C)=C\C[C@H]3[C@H]12
- (2E,6E,10E,14E)-geranylfarnesyl diphosphate (MNXM732668; chebi:57907), C25H41O7P2, charge -3, SMILES CC(C)=CCC/C(C)=C/CC/C(C)=C/CC/C(C)=C/CC/C(C)=C/COP(=O)([O-])OP(=O)([O-])[O-]

The same reaction in each source database:
- Rhea 79687: (2E,6E,10E,14E)-geranylfarnesyl diphosphate = variecoladiene + diphosphate
